Excessive reactive oxygen species leading to growth inhibition via oxidative DNA damage
Adverse outcome pathway 602, AOP-Wiki. Short name: ROS leading to growth inhibition via oxidative DNA damage

Events in order:
1. Molecular initiating event: Increase, Reactive oxygen species [cellular level]
2. Key event: Increase, Oxidative Stress [molecular level]
3. Key event: Increase, Oxidative DNA damage [molecular level]
4. Key event: Inadequate DNA repair [cellular level]
5. Key event: Increase, DNA strand breaks [molecular level]
6. Key event: Increase, Cell cycle disruption [cellular level]
7. Key event: Decrease, Cell proliferation [cellular level]
8. Adverse outcome: Decrease, Growth [individual level]

Causal links:
- Increase, Reactive oxygen species -> Increase, Oxidative Stress (adjacent)
- Increase, Oxidative Stress -> Increase, Oxidative DNA damage (adjacent)
- Increase, Oxidative DNA damage -> Inadequate DNA repair (adjacent)
- Inadequate DNA repair -> Increase, DNA strand breaks (adjacent)
- Increase, DNA strand breaks -> Increase, Cell cycle disruption (adjacent)
- Increase, Cell cycle disruption -> Decrease, Cell proliferation (adjacent)
- Decrease, Cell proliferation -> Decrease, Growth (adjacent)

Regulatory relevance (Decrease, Growth):
Growth is a regulatory relevant chronic toxicity endpoint for almost all organisms. Multiple OECD test guidelines have included growth either as a main endpoint of concern, or as an additional endpoint to be considered in the toxicity assessments. Relevant test guidelines include, but not only limited to:
-Test No. 201: Freshwater Alga and Cyanobacteria, Growth Inhibition Test
-Test No. 208: Terrestrial Plant Test: Seedling Emergence and Seedling Growth Test
-Test No. 211: Daphnia magna Reproduction Test
-Test No. 212: Fish, Short-term Toxicity Test on Embryo and Sac-Fry Stages
-Test No. 215: Fish, Juvenile Growth Test
-Test No. 221: Lemna sp. Growth Inhibition Test
-Test No. 228: Determination of Developmental Toxicity to Dipteran Dung Flies (Scathophaga stercoraria L. (Scathophagidae), Musca autumnalis De Geer (Muscidae))
-Test No. 241: The Larval Amphibian Growth and Development Assay (LAGDA)
-Test No. 407: Repeated Dose 28-day Oral Toxicity Study in Rodents
-Test No. 408: Repeated Dose 90-Day Oral Toxicity Study in Rodents
-Test No. 416: Two-Generation Reproduction Toxicity
-Test No. 422: Combined Repeated Dose Toxicity Study with the Reproduction/Developmental Toxicity Screening Test
-Test No. 443: Extended One-Generation Reproductive Toxicity Study
-Test No. 453: Combined Chronic Toxicity/Carcinogenicity Studies

Known modulating factors:
Modulating Factor (MF) | Influence or Outcome | KER(s) involved
| |